Pathway figure: Nicotinamide mononucleotide ameliorates adriamycin-induced renal damage by epigenetically suppressing the NMN/NAD consumers mediated by Twist2
Paper: Nicotinamide mononucleotide ameliorates adriamycin-induced renal damage by epigenetically suppressing the NMN/NAD consumers mediated by Twist2. Kazuhiro Hasegawa, et al. Sci Rep. 2022;12:13712. PMC9374671, F1
Possible Homo sapiens genes, matched automatically to the figure's text: CYP2E1, SAMD9L, NRK, PARP1, SIRT1, NNMT
Possible Mus musculus genes, matched automatically to the figure's text: oh, Cyp2e1, nr, Nrk, Parp1, Sirt1, Nnmt, nt

Caption: Schematic diagram showing the NAD+metabolic pathway. Npt nicotinic acid phosphoribosyltransferase, Nmnat nicotinamide mononucleotide adenylyl transferase, NRK nicotinamide riboside kinase, 5′-NT 5′-nucleotidase, iNampt intracellular NAM phosphoribosyl transferase, Sirt1 Sirtuin1, Cyp2E1 Cytochrome P450 2E1, Nnmt nicotinamide N-Methyltransferase, Aox aldehyde oxidase, NaNM nicotinic acid mononucleotide, NAR nicotinic acid riboside, NAM nicotinamide, NMN nicotinamide mononucleotide, NR nicotinamide riboside, NAD nicotinamide adenine dinucleotide, NNO NAM N-oxide, MNA N1-methylniacinamide, 2py N1-methyl-2-pyridone-5-carboxamide, 4py N1-methyl-4-pyridone-3-carboxamide, PARP1 poly ADP-ribose polymerase 1.
